EIF2C1: innate immunity interactions
Curated in InnateDB. Organism: Homo sapiens.

- BMI1 physically associates with EiF2C1 (AGO1) (physical association). coimmunoprecipitation, epithelial cell, prostate gland, PMID 24457600